NCAPG2 (non-SMC condensin II complex, subunit G2)
Signalling relations curated in SPIKE. Organism: Homo sapiens.

Interacts with: SMC2 (IP) [PMID 17268547]; PHLDA3 (IP) [PMID 17353931]; NCAPH2 (IP) [PMID 17268547]